Curated chemical-gene interactions, Comparative Toxicogenomics Database
Organism: Oryzias latipes

The compound results in decreased expression of mRNA:
- FURINA, MHC1UCA, NPY (PMID 39779229)

Compound: Nickel (MeSH D009532)
